Text mining of the figure suggests these Homo sapiens genes: MC1R, MITF, DCT
Text mining of the figure suggests these Mus musculus genes: Mc1r, Gy, Mitf, Dct

Caption: Proposed mechanism of EtOAc extract of L. difformis (LDE-EA) for inhibition of α-MSH-induced melanogenesis. Red polyline arrow indicates the treatment to melanocyte. Red arrows indicate the activity of LDE-EA and black arrows indicate the direction of regulation.
Paper: Leathesia difformis Extract Inhibits α-MSH-Induced Melanogenesis in B16F10 Cells via Down-Regulation of CREB Signaling Pathway. Ga-Young Seo, et al. Int J Mol Sci. 2019 Feb;20(3):536. PMC6386916, F7
Pathway figure: EtOAc extract of L
